Organism: Homo sapiens

Ligands in cell-cell communication lists:
1. ANXA1 (Annexin A1): listed by CellChatDB v2, CellPhoneDB (via LIANA), CellPhoneDB v5, CellTalkDB, Cellinker (via LIANA), ConnectomeDB2025, Guide to Pharmacology (via LIANA), ICELLNET v2, LRdb, NicheNet v1, NicheNet v2, OmniPath ligrecextra, Ramilowski 2015, connectomeDB2020, iTALK; ANNEXIN signalling; secreted signaling; Signaling by Annexin; ligand-receptor; plasma membrane; secreted ligand; literature supported; stimulation; PMID 33082511, 15187149
2. HEBP1 (Heme-binding protein 1): listed by CellPhoneDB (via LIANA), CellPhoneDB v5, CellTalkDB, ConnectomeDB2025, Guide to Pharmacology (via LIANA), LIANA consensus, LRdb, NicheNet v1, NicheNet v2, OmniPath ligrecextra, Pavlicev 2017, Ramilowski 2015, connectomeDB2020, iTALK; ligand-receptor; secreted ligand; literature supported; stimulation; PMID 15623572
3. MT-RNR2 (Humanin): listed by CellChatDB v2, CellPhoneDB v5, Guide to Pharmacology (via LIANA), OmniPath ligrecextra; ANNEXIN signalling; secreted signaling; Signaling by Humanin; ligand-receptor; stimulation; PMID 15465011
4. Lipoxin A4: listed by MetaLinksDB; metabolite activation; score 917
5. RNR2: listed by Pavlicev 2017

Receptor: FPR3
Protein name: N-formyl peptide receptor 3